Organism: Homo sapiens
Source: PhosphoSitePlus regulatory sites

Modified sites with a known effect (6):
- T156 phosphorylation: HLFTFPPtPPKDVSP | function: protein degradation; ubiquitination | protein binding: FBXW7 (induced) | PMID 24820417
- R261 dimethylation: KARSSTGrECVNCGA | function: molecular association, regulation | process: transcription, inhibited | protein binding: HSP60 (induced) | note: induce Il-5 transcription | PMID 25861992
- K292 acetylation: NACGLYHkMNGQNRP | domain GATA | function: intracellular localization | process: cell growth, inhibited; transcription, induced | note: regulated survival after activation, regulates T-cell trafficking to secondary | PMID 10970860
- K304 acetylation: NRPLIKPkRRLSAAR | function: intracellular localization | process: cell growth, inhibited; transcription, induced | note: regulated survival after activation, regulates T-cell trafficking to secondary | PMID 10970860
- S308 phosphorylation: IKPKRRLsAARRAGT | function: activity, induced; protein degradation | process: cell growth, induced; transcription, induced | other binding: DNA (induced) | PMID 16109788; 25479686; 28498822
- K346 acetylation: NACGLYYkLHNINRP | domain GATA | function: intracellular localization | process: cell growth, inhibited; transcription, induced | note: regulated survival after activation, regulates T-cell trafficking to secondary | PMID 10970860

Protein: GATA3 (GATA binding protein 3)
Protein type: Transcription factor
UniProt: P23771
